MNXR105222: Omega hydroxy tetradecanoate (n-C14:0) exchange

Reaction: 14-hydroxytetradecanoate (MNXM12527) [side 1] = 14-hydroxytetradecanoate (MNXM12527) [side 2]
Mass and charge balanced. Transport between compartments.
Compounds:
- 14-hydroxytetradecanoate (MNXM12527; chebi:77033), C14H27O3, charge -1, SMILES O=C([O-])CCCCCCCCCCCCCO

The same reaction in each source database:
- BiGG EX_whttdca_e (Omega hydroxy tetradecanoate (n-C14:0) exchange): Omega hydroxy tetradecanoate (n-C14:0) [model boundary] = Omega hydroxy tetradecanoate (n-C14:0) [extracellular]
- BiGG WHTTDCAte (Xenobiotic transport): Omega hydroxy tetradecanoate (n-C14:0) [cytosol] = Omega hydroxy tetradecanoate (n-C14:0) [extracellular]
- VMH WHTTDCAte: omega hydroxy tetradecanoate (n-C14:0) [extracellular] => omega hydroxy tetradecanoate (n-C14:0) [cytosol]
